# uncharacterized protein
KEGG ortholog K09986

[Functional classification]
KEGG Orthology (KO) > Not Included in Pathway or Brite > Poorly characterized > Function unknown

[Genes in model organisms]
Pseudomonas aeruginosa PAO1: PA2954

[Cross-references]
COG: COG3816
